# starch degradation locus of Enterococcus faecium (PUL0590)

Experimentally studied polysaccharide utilization locus (dbCAN-PUL).
Substrate: starch
Direction: degradation
Organism: Enterococcus faecium
Genome: NZ_ABQJ01000017.1, 21176-27433
Loci: EFME1162_RS11430-EFME1162_RS11450 (EfmE1162_0366-EfmE1162_0370)
Evidence: qRT-PCR, gene deletion mutant and growth assay, microarray
PMID: 23951303
CAZyme families: CBM34|GH13_20
Paper: A LacI-family regulator activates maltodextrin metabolism of Enterococcus faecium. 23951303, PLoS One. 2013 Aug 7;8(8):e72285. doi: 10.1371/journal.pone.0072285. eCollection 2013.

Enterococcus faecium is a gut commensal of humans and animals. In the intestinal tract, E. faecium will have access to a wide variety of carbohydrates, including maltodextrins and maltose, which are the sugars that result from the enzymatic digestion of starch by host-derived and microbial amylases. In this study, we identified the genetic determinants for maltodextrin utilization of E. faecium E1162. We generated a deletion mutant of the mdxABCD-pulA gene cluster that is homologous to maltodextrin uptake genes in other Gram-positive bacteria, and a deletion mutant of the mdxR gene, which is predicted to encode a LacI family regulator of mdxABCD-pulA. Both mutations impaired growth on maltodextrins but had no effect on the growth on maltose and glucose. Comparative transcriptome analysis showed that eight genes (including mdxABCD-pulA) were expressed at significantly lower levels in the isogenic DeltamdxR mutant strain compared to the parental strain when grown on maltose. Quantitative real-time RT-PCR confirmed the results of transcriptome analysis and showed that the transcription of a putative maltose utilization gene cluster is induced in a semi-defined medium supplemented with maltose but is not regulated by MdxR. Understanding the maltodextrin metabolism of E. faecium could yield novel insights into the underlying mechanisms that contribute to the gut commensal lifestyle of E. faecium.

Genes in order:

EFME1162_RS11430, 1-816 (-): maltodextrose utilization protein MalA
EFME1162_RS11435, 829-1680 (-): transporter, TC 3.A.1.1.26
EFME1162_RS11440, 1683-2984 (-): transporter, TC 3.A.1.1.26
EFME1162_RS11445, 3131-4390 (-): transporter, TC 3.A.1.1.26
EFME1162_RS11450, 4492-6258 (-): CAZyme, CBM34 + GH13_20